BirA regulon
Glaciecola sp. HTCC2999, RegPrecise 3

Biological process: Biotin biosynthesis
Effector: Biotin
Regulator family: BirA
Regulator locus tag: GHTCC_010100002334
Regulog: BirA - Alteromonadales
Regulator type: Transcription factor
Regulation mode: repressor
Size: 5 genes in 2 operons
Method: comparative genomics reconstruction; positions are relative to the first gene's start codon

Regulated operons:
Operon bioA
  Site: TTGTCAACC-(15)-AGTTTACAA at -44 (score 8.7)
  bioA (GHTCC_010100004703): Adenosylmethionine-8-amino-7-oxononanoate aminotransferase (EC 2.6.1.62)
Operon bioB-bioF-bioC-bioD
  Site: TTGTAAACT-(15)-GGTTGACAA at -92 (score 8.7)
  bioB (GHTCC_010100004698): Biotin synthase (EC 2.8.1.6)
  bioF (GHTCC_010100004693): 8-amino-7-oxononanoate synthase (EC 2.3.1.47)
  bioC (GHTCC_010100004688): Biotin biosynthesis protein BioC
  bioD (GHTCC_010100004683): Dethiobiotin synthetase (EC 6.3.3.3)
